cobalt mesoporphyrin
Sus scrofa, Comparative Toxicogenomics Database, MeSH C084061

Cobalt mesoporphyrin results in increased expression of protein:
- HMOX1 (PMID 18819247)
